Rsbn1 (MGI:MGI:2444993)
GO-CAM causal activity model. Organism: Mus musculus.

Annotated activities:
- Rsbn1 has no recorded biological process [no data found: GO_REF:0000015]
- Rsbn1 has protein binding; input Prkaca [physical interaction: PMID 14724137]
Other statements:
- Rsbn1 (located in nucleus) [direct assay: PMID 14724137]